Pathway figure: Immune responses induced by SARS-CoV-2
Paper: A systematic review of SARS-CoV-2 vaccine candidates. Yetian Dong, et al. Signal Transduct Target Ther. 2020;5:237. PMC7551521, F1
Automatic matches of the figure's words to Homo sapiens gene names (unchecked): MAVS, TBK1, IRF3

Caption: The immune responses induced by SARS-CoV-2. a Innate immune response. SARS-CoV-2 infection induces imbalanced host immune responses, such as low IFN-I and -III levels but high pro-inflammatory cytokines. Nsp13 of SARS-CoV-2 targets the IFN pathway by associating with TBK1. The ORF6 protein interacts with the mRNA export factor NUP98-Rae1. The ORF9b indirectly interacts with MAVS via its interaction with Tom70. b Adaptive immune response. CD4+ T-cell responses are primarily directed against the S, M, and N proteins and partially against nsp3, nsp4, and ORF8. CD8+ T cells recognize SARS-CoV-2 M, N, S proteins, nsp6, and ORF3a. ORF8 is able to downregulate MHC-I expression on diverse cell types. SARS-CoV-2 primarily induces S protein- and RBD-specific IgG, while IgM and IgA responses are lower
